MNXR160654: Metabolism (Formation/Degradation) of PheLysPro

Reaction: L-proline (MNXM114) + L-lysine (MNXM1364268) + L-phenylalanine (MNXM741664) = Phenylalanyl-Lysyl-Proline (MNXM744838) + 2 H2O (WATER)
Mass and charge balanced.
Compounds:
- L-proline (MNXM114; chebi:60039), C5H9NO2, charge 0, SMILES O=C([O-])[C@@H]1CCC[NH2+]1
- L-lysine (MNXM1364268; chebi:32551), C6H15N2O2, charge 1, SMILES [NH3+]CCCC[C@H]([NH3+])C(=O)[O-]
- L-phenylalanine (MNXM741664; chebi:58095), C9H11NO2, charge 0, SMILES [NH3+][C@@H](CC1=CC=CC=C1)C(=O)[O-]
- Phenylalanyl-Lysyl-Proline (MNXM744838; biggM:phelyspro), C20H31N4O4, charge 1, SMILES N[C@H](CC1=CC=CC=C1)C(=O)N[C@@H](CCCC[NH3+])C(=O)N1CCC[C@H]1C(=O)O
- H2O (WATER; mnx:WATER), H2O, charge 0, SMILES [H]O[H]

The same reaction in each source database:
- BiGG PHELYSPROr (Metabolism (Formation/Degradation) of PheLysPro): L-Lysine + L-Phenylalanine + L-Proline = 2 H2O H2O + Phenylalanyl-Lysyl-Proline
- VMH PHELYSPROr: 2 Water + Phenylalanyl-Lysyl-Proline => L-lysine + L-phenylalanine + L-proline
